An enzyme

Name of this enzyme: Transferred to 3.4.21.34 and 3.4.21.35
EC 3.4.21.8
Class: Hydrolases > Acting on peptide bonds (peptidases) > Serine endopeptidases

## Comment
  Transferred entry: kallikrein. Now EC 3.4.21.34 (plasma kallikrein) and EC 3.4.21.35 (tissue kallikrein)

## History
  EC 3.4.21.8 created 1972, deleted 1981
